Protein: WWOX (WW domain containing oxidoreductase)
Organism: Homo sapiens
Source: PhosphoSitePlus regulatory sites
Protein type: Apoptosis; EC 1.1.1.-; Oxidoreductase; Tumor suppressor
UniProt: Q9NZC7

Modified sites with a known effect (4):
- S14 phosphorylation: AGLDDTDsEDELPPG | function: phosphorylation | process: carcinogenesis, induced; cell motility, induced; cell growth, induced; apoptosis, inhibited; signaling pathway regulation | note: pS14-WWOX7-21 peptide treatment increased phosphorylation of Erk1, cell growth  (4T1 cells & mice) and metastasis (in mice) | PMID 31752354
- Y33 phosphorylation: TTKDGWVyYANHTEE | domain WW | function: molecular association, regulation; intracellular localization; protein conformation; enzymatic activity, induced | process: apoptosis, altered; carcinogenesis, inhibited; cell growth, inhibited; apoptosis, induced; transcription, induced; cell motility, inhibited; signaling pathway regulation; cell growth, induced | protein binding: HYAL2 (induced); TIAF1 (induced); p53 (induced); JNK1 (disrupted); p73 (induced); JNK1 (induced); p73 (disrupted) | note: in 4T1 cells;  Erk/WWOX signaling | PMID 12514174; 15070730; 15664696; 16115915; 16219768; 18371080; 19366691; 24899407; 26120275; 27845895; 31315632; 31752354; 32185845
- K274 ubiquitylation: DINDSLGkLDFSRLS | function: protein stabilization; molecular association, regulation | process: cell cycle regulation; DNA repair, induced | protein binding: ATM (induced) | note: G2/M phase checkpoint activation, maintains genomic stability | PMID 26675548
- Y287 phosphorylation: LSPTKNDyWAMLAYN | function: protein degradation | process: cell cycle regulation | PMID 16288044; 24899407
